A compound

[Properties]
Formula: C12H6Cl4
Exact mass: 289.9224
Mol weight: 291.98

This compound is 2,4,4',6-Tetrachlorobiphenyl.
KEGG compound C14364
Also called: PCB 75

[Cross-references]
CAS: 32598-12-2
PubChem: 17395364
ChEBI: 34233
NIKKAJI: J431.682G
